D-alanine biosynthesis in Piscirickettsia salmonis

Class: Amino-acid biosynthesis

Sub-pathway: D-alanine from L-alanine
Step 1 of 1: Alanine racemase, gene alr, UniProt Q9F9L1, EC 5.1.1.1
  L-alanine = D-alanine [RHEA:20249]
  Cofactors: pyridoxal 5'-phosphate
